fluoranthene
Xenopus laevis, Comparative Toxicogenomics Database, MeSH C007738

Interactions in context:
- fluoranthene inhibits the reaction [[6-fluorotestosterone co-treated with Norgestrel] binds to and results in increased activity of AR.L protein] (PMID 33049310)
- fluoranthene binds to and results in decreased activity of ESR1.L protein (PMID 33049310)
- fluoranthene binds to and results in increased activity of ESR2.L protein (PMID 33049310)
